ORP1D, oxysterol binding protein-related protein 1D (Arabidopsis thaliana)

Lipid-related gene in the LIPID MAPS Proteome Database (LMP010715). Gene ID 837875. UniProt Q9SAF0, F4HP28.

Synonyms: F3F19.19; F3F19_19; ORP1D; OSBP(oxysterol binding protein)-related protein 1D
Function: May be involved in the transport of sterols. {ECO:0000250}.
Similarity: Belongs to the OSBP family. {ECO:0000305}.
Similarity: Contains 1 PH domain. {ECO:0000255 PROSITE- ProRule:PRU00145}.
Tissue Specificity: Expressed in roots, leaves, stems and flowers. {ECO:0000269 PubMed:16897474}.
GO function: lipid binding (IEA)
GO process: lipid transport (IEA)
Domains: Oxysterol-binding protein; Pleckstrin homology domain; Pleckstrin homology-like domain